Galactose metabolism in Corynebacterium striatum
Subsystem of iCstr1054FB23 (BioModels MODEL2304270001), a genome-scale metabolic model of Corynebacterium striatum. It holds 8 reactions and 6 genes.

1. Galactokinase (GALKr), EC 2.7.1.6
   ATP + D-Galactose ⇌ ADP + Alpha-D-Galactose 1-phosphate + H+  (default)
   Genes: I6I11_12500

2. Galactose 1 phosphate uridylyltransferase (GALT), EC 2.7.7.10, 2.7.7.64
   Alpha-D-Galactose 1-phosphate + H+ + UTP ⇌ Diphosphate + UDPgalactose  (default)
   Genes: I6I11_12495 or I6I11_04065

3. UDPglucose 4-epimerase (UDPG4E), EC 5.1.3.2
   UDPglucose ⇌ UDPgalactose  (default)
   Genes: I6I11_03700

4. UDPglucose--hexose-1-phosphate uridylyltransferase (UGLT), EC 2.7.7.12
   Alpha-D-Galactose 1-phosphate + UDPglucose ⇌ D-Glucose 1-phosphate + UDPgalactose  (default)
   Genes: I6I11_12495

5. UTP-glucose-1-phosphate uridylyltransferase (irreversible) (GALUi), EC 2.7.7.64, 2.7.7.9
   D-Glucose 1-phosphate + H+ + UTP → Diphosphate + UDPglucose  (default)
   Genes: I6I11_00150

6. Galactitol-1-phosphate dehydrogenase (GLTPD), EC 1.1.1.251
   Galactitol 1-phosphate + NAD+ ⇌ H+ + NADH + D-Tagatose 6-phosphate  (default)

7. Sucrose hydrolyzing enzyme (SUCR), EC 2.4.1.10, 2.4.1.4, 2.4.1.9, 3.2.1.10, 3.2.1.20, 3.2.1.26, 3.2.1.48
   H2O + Sucrose → D-Fructose + D-Glucose  (default)
   Genes: I6I11_11455

8. Tagatose-bisphosphate aldolase (TGBPA), EC 4.1.2.40
   D-Tagatose 1,6-biphosphate ⇌ Dihydroxyacetone phosphate + Glyceraldehyde 3-phosphate  (default)

Genes: I6I11_12500, I6I11_12495, I6I11_04065, I6I11_00150, I6I11_11455, I6I11_03700